Oils, Volatile
Mus musculus, Comparative Toxicogenomics Database, MeSH D009822

Interactions in context:
- Oils, Volatile inhibits the reaction [Bleomycin results in decreased activity of CAT protein] (PMID 28850077)
- [asarum oil results in increased abundance of Oils, Volatile] inhibits the reaction [[Ovalbumin co-treated with Particulate Matter] results in decreased expression of CDH1 protein] (PMID 35335934)
- [asarum oil results in increased abundance of Oils, Volatile] inhibits the reaction [[Ovalbumin co-treated with Particulate Matter] results in increased expression of CDH2 protein] (PMID 35335934)
- [asarum oil results in increased abundance of Oils, Volatile] inhibits the reaction [[Ovalbumin co-treated with Particulate Matter] results in increased expression of COL1A1 mRNA] (PMID 35335934)
- [asarum oil results in increased abundance of Oils, Volatile] inhibits the reaction [[Ovalbumin co-treated with Particulate Matter] results in increased expression of COL3A1 mRNA] (PMID 35335934)
- Oils, Volatile inhibits the reaction [[Air Pollutants results in increased abundance of Particulate Matter] which results in increased expression of CYBB mRNA] (PMID 34037319)
- Oils, Volatile inhibits the reaction [[Air Pollutants results in increased abundance of Particulate Matter] which results in increased expression of CYBB protein] (PMID 34037319)
- [asarum oil results in increased abundance of Oils, Volatile] inhibits the reaction [[Ovalbumin co-treated with Particulate Matter] results in increased expression of FN1 protein] (PMID 35335934)
- Oils, Volatile inhibits the reaction [[Air Pollutants results in increased abundance of Particulate Matter] which results in decreased expression of HMOX1 mRNA] (PMID 34037319)
- Oils, Volatile inhibits the reaction [[Air Pollutants results in increased abundance of Particulate Matter] which results in decreased expression of HMOX1 protein] (PMID 34037319)
- [asarum oil results in increased abundance of Oils, Volatile] inhibits the reaction [[Ovalbumin co-treated with Particulate Matter] results in increased expression of IL13 mRNA] (PMID 35335934)
- [asarum oil results in increased abundance of Oils, Volatile] inhibits the reaction [[Ovalbumin co-treated with Particulate Matter] results in increased expression of IL1B mRNA] (PMID 35335934)
- [asarum oil results in increased abundance of Oils, Volatile] inhibits the reaction [[Ovalbumin co-treated with Particulate Matter] results in increased expression of IL4 mRNA] (PMID 35335934)
- [asarum oil results in increased abundance of Oils, Volatile] inhibits the reaction [[Ovalbumin co-treated with Particulate Matter] results in increased expression of IL6 mRNA] (PMID 35335934)
- Oils, Volatile inhibits the reaction [Bleomycin results in increased expression of IL6 protein] (PMID 28850077)
- Oils, Volatile inhibits the reaction [[Air Pollutants results in increased abundance of Particulate Matter] which results in increased expression of MAP1LC3A mRNA] (PMID 34037319)
- Oils, Volatile inhibits the reaction [[Air Pollutants results in increased abundance of Particulate Matter] which results in increased expression of MAP1LC3A protein] (PMID 34037319)
- [asarum oil results in increased abundance of Oils, Volatile] inhibits the reaction [[Ovalbumin co-treated with Particulate Matter] results in increased expression of MMP2 mRNA] (PMID 35335934)
- [asarum oil results in increased abundance of Oils, Volatile] inhibits the reaction [[Ovalbumin co-treated with Particulate Matter] results in increased expression of MMP9 mRNA] (PMID 35335934)
- Oils, Volatile inhibits the reaction [Bleomycin results in increased activity of MPO protein] (PMID 28850077)
- Oils, Volatile inhibits the reaction [[Air Pollutants results in increased abundance of Particulate Matter] which results in decreased expression of MTOR mRNA] (PMID 34037319)
- Oils, Volatile inhibits the reaction [[Air Pollutants results in increased abundance of Particulate Matter] which results in decreased expression of MTOR protein] (PMID 34037319)
- [asarum oil results in increased abundance of Oils, Volatile] inhibits the reaction [[Ovalbumin co-treated with Particulate Matter] results in increased expression of POSTN mRNA] (PMID 35335934)
- Oils, Volatile inhibits the reaction [[Air Pollutants results in increased abundance of Particulate Matter] which results in increased expression of PRKAA1 mRNA] (PMID 34037319)
- Oils, Volatile inhibits the reaction [[Air Pollutants results in increased abundance of Particulate Matter] which results in increased expression of RELA mRNA] (PMID 34037319)
- Oils, Volatile inhibits the reaction [[Air Pollutants results in increased abundance of Particulate Matter] which results in increased expression of RELA protein] (PMID 34037319)
- [asarum oil results in increased abundance of Oils, Volatile] inhibits the reaction [[Ovalbumin co-treated with Particulate Matter] results in increased expression of SNAI1 protein] (PMID 35335934)
- Oils, Volatile inhibits the reaction [[Air Pollutants results in increased abundance of Particulate Matter] which results in decreased expression of SQSTM1 mRNA] (PMID 34037319)
- Oils, Volatile inhibits the reaction [[Air Pollutants results in increased abundance of Particulate Matter] which results in decreased expression of SQSTM1 protein] (PMID 34037319)
- [asarum oil results in increased abundance of Oils, Volatile] inhibits the reaction [[Ovalbumin co-treated with Particulate Matter] results in increased expression of TGFB1 mRNA] (PMID 35335934)
- [asarum oil results in increased abundance of Oils, Volatile] inhibits the reaction [[Ovalbumin co-treated with Particulate Matter] results in increased expression of TNF mRNA] (PMID 35335934)
- Oils, Volatile inhibits the reaction [Bleomycin results in increased expression of TNF protein] (PMID 28850077)
- [asarum oil results in increased abundance of Oils, Volatile] inhibits the reaction [[Ovalbumin co-treated with Particulate Matter] results in increased expression of VIM protein] (PMID 35335934)

Effects on cell and tissue processes:
- Diclofenac promotes the reaction [Oils, Volatile results in decreased behavioral response to acetic acid induced pain], in Abdomen (PMID 31857126)
- Oils, Volatile promotes the reaction [Diclofenac results in decreased behavioral response to acetic acid induced pain], in Abdomen (PMID 31857126)
- Oils, Volatile results in decreased behavioral response to acetic acid induced pain, in Abdomen (PMID 31857126)
- Oils, Volatile results in decreased behavioral response to formalin induced pain, in Animal Structures, Foot (PMID 31857126)
- [asarum oil results in increased abundance of Oils, Volatile] inhibits the reaction [[Ovalbumin co-treated with Particulate Matter] results in increased collagen metabolic process], in Lung (PMID 35335934)
- [asarum oil results in increased abundance of Oils, Volatile] inhibits the reaction [[[Ovalbumin co-treated with Particulate Matter] results in increased leukocyte migration involved in inflammatory response] which results in increased eosinophil migration], in Lung, Eosinophils (PMID 35335934)
- Flumazenil inhibits the reaction [Oils, Volatile results in increased exploration behavior] (PMID 31075342)
- Oils, Volatile results in increased exploration behavior (PMID 31075342)
- Flumazenil inhibits the reaction [Oils, Volatile results in increased grooming behavior] (PMID 31075342)
- Oils, Volatile results in increased grooming behavior (PMID 31075342)
- [asarum oil results in increased abundance of Oils, Volatile] inhibits the reaction [[Ovalbumin co-treated with Particulate Matter] results in increased leukocyte migration involved in inflammatory response], in Lung (PMID 35335934)
- [asarum oil results in increased abundance of Oils, Volatile] inhibits the reaction [[[Ovalbumin co-treated with Particulate Matter] results in increased leukocyte migration involved in inflammatory response] which results in increased lymphocyte migration], in Lung, Lymphocytes (PMID 35335934)
- [asarum oil results in increased abundance of Oils, Volatile] inhibits the reaction [[[Ovalbumin co-treated with Particulate Matter] results in increased leukocyte migration involved in inflammatory response] which results in increased macrophage migration], in Lung, Macrophages (PMID 35335934)
- Oils, Volatile inhibits the reaction [[Bleomycin affects lipid catabolic process] which results in increased abundance of Malondialdehyde], in Lung (PMID 28850077)
- Oils, Volatile inhibits the reaction [[Air Pollutants results in increased abundance of Particulate Matter] which results in increased lipid oxidation], in Microglia, Cell Line, Transformed (PMID 34037319)
- Oils, Volatile inhibits the reaction [[[Air Pollutants results in increased abundance of Particulate Matter] which results in increased lipid oxidation] which results in increased abundance of Malondialdehyde], in Microglia, Cell Line, Transformed (PMID 34037319)
- [asarum oil results in increased abundance of Oils, Volatile] inhibits the reaction [[Ovalbumin co-treated with Particulate Matter] results in increased lung goblet cell differentiation], in Lung, Epithelium, Goblet Cells (PMID 35335934)
- [asarum oil results in increased abundance of Oils, Volatile] inhibits the reaction [[Ovalbumin co-treated with Particulate Matter] results in increased lung goblet cell differentiation], in Trachea, Epithelium, Goblet Cells (PMID 35335934)
- Oils, Volatile inhibits the reaction [[Air Pollutants results in increased abundance of Particulate Matter] which results in increased negative regulation of superoxide dismutase activity], in Microglia, Cell Line, Transformed (PMID 34037319)
- Oils, Volatile inhibits the reaction [[Bleomycin affects nitric oxide metabolic process] which results in increased abundance of Nitric Oxide], in Lung (PMID 28850077)
- Oils, Volatile inhibits the reaction [[Air Pollutants results in increased abundance of Particulate Matter] which results in increased positive regulation of autophagosome assembly], in Brain (PMID 34037319)
- Oils, Volatile inhibits the reaction [[Air Pollutants results in increased abundance of Particulate Matter] which results in increased positive regulation of autophagosome assembly], in Microglia, Cell Line, Transformed (PMID 34037319)
- Oils, Volatile inhibits the reaction [Lipopolysaccharides results in increased positive regulation of nitric oxide biosynthetic process], in RAW 264.7 Cells (PMID 30578595)
- Oils, Volatile inhibits the reaction [[Air Pollutants results in increased abundance of Particulate Matter] which results in increased positive regulation of reactive oxygen species biosynthetic process], in Microglia, Cell Line, Transformed (PMID 34037319)
- Oils, Volatile inhibits the reaction [Bleomycin results in decreased superoxide dismutase activity], in Lung (PMID 28850077)
